Causal activity model. Organism: Danio rerio.

1. activity of mettl3 [mutant phenotype: PMID 33788967]
   is causally upstream of or within regulation of vasculature development [mutant phenotype: PMID 33788967]

2. mRNA m(6)A methyltransferase activity, enabled by mettl3 [mutant phenotype: PMID 33788967]
Other statements:
- mRNA m(6)A methyltransferase activity
- mettl3
- molecular_function
- regulation of vasculature development

Gene products: mettl3

Model: regulation of vasculature development enabled by mettl3 Drer